# glycosyltransferase WbpL
KEGG ortholog K13007
Symbol: wbpL
EC: 2.4.1.-

Functional classification
- KEGG Orthology (KO) > Brite Hierarchies > Protein families: metabolism > Lipopolysaccharide biosynthesis proteins
- Lipopolysaccharide biosynthesis proteins > O-antigen repeat unit

Genes in model organisms
- Pseudomonas aeruginosa PAO1: wbpL

Cross-references
- COG: COG0472

References
- Rocchetta HL et al. Three rhamnosyltransferases responsible for assembly of the A-band D-rhamnan polysaccharide in Pseudomonas aeruginosa: a fourth transferase, WbpL, is required for the initiation of both A-band and B-band lipopolysaccharide synthesis. Mol Microbiol 28:1103-19 (1998) PMID:9680202
